Pathway figure: fHLH: becoming a blended family
Paper: fHLH: becoming a blended family. Carl E. Allen, et al. Blood. 2014 Aug 21;124(8):1210-1211. PMC4141507
Candidate Homo sapiens genes, from OCR of the figure and alias matching: RAB27A, STXBP2, LYST, AP3B1, PRF1, STX11

Caption: HLH-associated genes and digenic inheritance. A simplified pathway of formation, polarization, and transport of cytotoxic granules that is essential for lymphocyte cytotoxicity is shown. Biallelic mutations have been reported for all of these genes in patients with fHLH. Zhang et al describe digenic heterozygous mutations in the highlighted genes. Digenic mutations in degranulation pathway genes (blue/blue) in this series had earlier onset of disease than digenic mutations in a degranulation pathway gene and PRF1 (blue/red).
